OptFlux repository model iOD907: Reactions with no subsystem
Organism: Kluyveromyces lactis NRRL Y-1140
83 reactions and 109 genes.

reaction | equation | compartment | EC | gene rule | PMID
R02164 FAD C4 (Ubiquinone+FADH2<=>Ubiquinol+FAD+) | C00399 Ubiquinone C14H18O4(C5H8)n + C01352 FADH2 <-> C00390 Ubiquinol C14H20O4(C5H8)n + C00016 FAD | mitochondrial | 1.3.5.1 | SDH2_KLULA_KLLA0E00683g and SDH1_KLULA_KLLA0D04444g and SDH4_KLULA_KLLA0D18117g and SDH3_KLULA_KLLA0E12123g | -
R09720 C3 ((R)-2-Hydroxybutane-1,2,4-tricarboxylate<=>Homoisocitrate) | C01251 (R)-2-Hydroxybutane-1,2,4-tricarboxylate <-> C05662 Homoisocitrate | cytoplasmic | 4.2.1.114 | LYS4_KLLA0C15125g | -
Fructose 1-6-biphosphate conversions (beta-D-Fructose1,6-phosphate=>Fructose1,6-phosphate) | C05378_beta-D-Fructose 1,6-bisphosphate_C6H14O12P2 -> C00354_D-Fructose 1,6-bisphosphate_C6H14O12P2 | cytoplasmic | - | - | -
Fructose conversions (beta-D-Fructose=>D-Fructose) | C02336 beta-D-Fructose -> C00095 D-Fructose | cytoplasmic | - | - | -
R00760 C3 (ATP+D-Fructose=>ADP+D-Fructose6-phosphate) | C00002 ATP + C00095 D-Fructose -> C00085_D-Fructose 6-phosphate_C6H13O9P + C00008 ADP | cytoplasmic | 2.7.1.1, 2.7.1.4 | RAG5_KLLA0D11352g | -
R07641 C3 (2ATP+HCO3-+NH3+H+<=>2ADP+Orthophosphate+Carbamoylphosphate) | C00014 NH3 + 2 C00002 ATP + C00288 HCO3- + C00080 H+ <-> 2 C00008 ADP + C00009 Orthophosphate + C00169_Carbamoyl phosphate_CH4NO5P | cytoplasmic | 6.3.5.5 | CPA1_KLLA0F24882g or CPA2_KLULA_KLLA0F03190g or URA2_KLULA_KLLA0E15357g | -
R06875 C3 (1-Phosphatidyl-1D-myo-inositol3,4-bisphosphate+H2O<=>1-Phosphatidyl-1D-myo-inositol4-phosphate+Orthophosphate) | C00001 H2O + C11554_1-Phosphatidyl-1D-myo-inositol 3,4-bisphosphate_C11H19O19P3R2 <-> C01277_1-Phosphatidyl-1D-myo-inositol 4-phosphate_C11H18O16P2R2 + C00009 Orthophosphate | cytoplasmic | 3.1.3.64 | SAC1_KLULA_KLLA0B14388g or YMR1_KLULA_KLLA0E05853g | -
R01821 C3 (Amylose+Orthophosphate<=>D-Glucose1-phosphate) | C00009 Orthophosphate + C00718 Amylose (C6H10O5)n <-> C00103_D-Glucose 1-phosphate_C6H13O9P | cytoplasmic | 2.4.1.1 | GPH1_KLULA_KLLA0F10065g | -
R06050 C3 (1,4-alpha-D-Glucan+Orthophosphate<=>D-Glucose1-phosphate) | C00009 Orthophosphate + C00718 Amylose (C6H10O5)n <-> C00103_D-Glucose 1-phosphate_C6H13O9P | cytoplasmic | 2.4.1.1 | GPH1_KLULA_KLLA0F10065g | -
Fructose 6-phosphate conversions (beta-D-Fructose6-phosphate=>Fructose6-phosphate) | C05345_beta-D-Fructose 6-phosphate_C6H13O9P -> C00085_D-Fructose 6-phosphate_C6H13O9P | cytoplasmic | - | - | -
R01216 C3 (2-Dehydropantoate<=>3-Methyl-2-oxobutanoicacid+Formaldehyde) | C00966 2-Dehydropantoate <-> C00141_3-Methyl-2-oxobutanoic acid_C5H8O3 + C00067 Formaldehyde | cytoplasmic | 2.1.2.11, 4.1.2.12 | ECM31_KLULA_KLLA0E24399g | -
R10065 C3 (2ATP+D-myo-Inositol1,4,5-trisphosphate=>2ADP+1D-myo-Inositol1,3,4,5,6-pentakisphosphate) | 2 C00002 ATP + C01245_D-myo-Inositol 1,4,5-trisphosphate_C6H15O15P3 -> 2 C00008 ADP + C01284_1D-myo-Inositol 1,3,4,5,6-pentakisphosphate_C6H17O21P5 | cytoplasmic | 2.7.1.151 | ARG82_KLULA_KLLA0D17402g | -
R00836 C3 (UDP-glucose+D-Glucose6-phosphate<=>UDP+alpha,alpha'-Trehalose6-phosphate) | C00029 UDP-glucose + C00092_D-Glucose 6-phosphate_C6H13O9P <-> C00689_alpha,alpha'-Trehalose 6-phosphate_C12H23O14P + C00015 UDP | cytoplasmic | 2.4.1.15 | TPS1_KLLA0B08822g | -
R03224 C3 ((3R)-3-Hydroxyacyl-CoA<=>cis-2,3-Dehydroacyl-CoA+H2O) | C01086 (3R)-3-Hydroxyacyl-CoA <-> C00001 H2O + C01122 cis-2,3-Dehydroacyl-CoA | cytoplasmic | 4.2.1.17 | FOX2_KLULA_KLLA0E13817g | -
R02115 C3 (Sterylester+H2O=>Sterol+Fattyacid) | C00001 H2O + C01958_Steryl ester_C18H27O2R -> C00162_Fatty acid_CHO2R + C00370 Sterol | cytoplasmic | 3.1.1.13 | YEH2_KLULA_KLLA0F15576g | -
R01340 C3 (D-Aminoacid+H2O+Oxygen=>2-Oxoacid+NH3+Hydrogenperoxide) | C00405_D-Amino acid_C2H4NO2R + C00001 H2O + C00007 Oxygen -> C00027_Hydrogen peroxide_H2O2 + C00161_2-Oxo acid_C2HO3R + C00014 NH3 | cytoplasmic | 1.4.3.3 | DAO1A_KLULA_KLLA0A02475g or DAO1B_KLULA_KLLA0D07568g or DAO1C_KLULA_KLLA0A08492g | -
R05861 C3 (D-Alanine+H2O+Oxygen<=>Pyruvate+NH3+Hydrogenperoxide) | C00001 H2O + C00007 Oxygen + C00133 D-Alanine <-> C00027_Hydrogen peroxide_H2O2 + C00014 NH3 + C00022 Pyruvate | cytoplasmic | 1.4.3.19, 1.4.3.3 | DAO1A_KLULA_KLLA0A02475g or DAO1B_KLULA_KLLA0D07568g or DAO1C_KLULA_KLLA0A08492g | -
R00224 C3 (Pyruvate=>Acetaldehyde+CO2) | C00022 Pyruvate -> C00084 Acetaldehyde + C00011 CO2 | cytoplasmic | 4.1.1.1 | PDC1_KLLA0E16303g | -
R10092 C3 (HCO3-+H+<=>CO2+H2O) | C00080 H+ + C00288 HCO3- <-> C00001 H2O + C00011 CO2 | cytoplasmic | 4.2.1.1 | NCE103_KLULA_KLLA0F04037g | -
R00763 C3 (beta-D-Fructose2,6-bisphosphate+H2O=>D-Fructose6-phosphate+Orthophosphate) | C00001 H2O + C00665_beta-D-Fructose 2,6-bisphosphate_C6H14O12P2 -> C00085_D-Fructose 6-phosphate_C6H13O9P + C00009 Orthophosphate | cytoplasmic | 3.1.3.46 | FBP26_KLULA_KLLA0B07513g or YLR345W_KLULA_KLLA0B05709g | -
R01010 C3 (Glyceronephosphate+H2O=>Glycerone+Orthophosphate) | C00001 H2O + C00111_Glycerone phosphate_C3H7O6P -> C00184 Glycerone + C00009 Orthophosphate | cytoplasmic | 3.1.3.1, 3.1.3.2 | LTP1_KLULA_KLLA0B09174g or PHO3_KLULA_KLLA0C19338g or PHO5_A_KLLA0A00176g or PHO5_D_KLLA0D00258g or PHO5_E_KLLA0E24949g or PHO5_KLLA0B00286g or PHO8_KLULA_KLLA0E12827g or PHOX_KLULA_KLLA0B14839g | -
R07608 C3 (L-Methionine+Thioredoxindisulfide+H2O<=>L-Methionine(R)-S-oxide+Thioredoxin) | C00001 H2O + C00073 L-Methionine + C00343_Thioredoxin disulfide_C10H12N4O4S2R4 <-> C15998_L-Methionine (R)-S-oxide_C5H11NO3S + C00342 Thioredoxin | cytoplasmic | 1.8.4.14 | FRMSR_KLLA0F26587g | -
R00004 C3 (Diphosphate+H2O=>2Orthophosphate) | C00013 Diphosphate + C00001 H2O -> 2 C00009 Orthophosphate | cytoplasmic | 3.6.1.1 | IPP1_KLLA0E17667g or IPP2_KLULA_KLLA0E11089g | -
R08548 C3 (D-Fructose1-phosphate+H2O=>D-Fructose+Orthophosphate) | C00001 H2O + C01094_D-Fructose 1-phosphate_C6H13O9P -> C00095 D-Fructose + C00009 Orthophosphate | cytoplasmic | 3.1.3.68 | DOG2_KLULA_KLLA0C11143g | -
R04633 C3 (D-Galactosyl-N-acetyl-D-galactosaminyl-(N-acetylneuraminyl)-D-galactosyl-D-glucosylceramide+H2O=>N-Acetyl-D-galactosaminyl-(N-acetylneuraminyl)-D-galactosyl-D-glucosylceramide+D-Galactose) | C00001 H2O + C04911 D-Galactosyl-N-acetyl-D-galactosaminyl-(N-acetylneuraminyl)-D-galactosyl-D-glucosylceramide -> C00124 D-Galactose + C04884 N-Acetyl-D-galactosaminyl-(N-acetylneuraminyl)-D-galactosyl-D-glucosylceramide | cytoplasmic | 3.2.1.23 | LAC4_KLLA0B14883g | -
R01100 C3 (Lactose+H2O=>D-Glucose+D-Galactose) | C00243 Lactose + C00001 H2O -> C00124 D-Galactose + C00031 D-Glucose | cytoplasmic | 3.2.1.108, 3.2.1.23 | LAC4_KLLA0B14883g | -
R05595 C3 (Crotonoyl-CoA+H2O<=>3-Hydroxybutanoyl-CoA) | C00001 H2O + C00877 Crotonoyl-CoA <-> C05116 3-Hydroxybutanoyl-CoA | cytoplasmic | 4.2.1.17 | FOX2_KLULA_KLLA0E13817g | -
R08698 C3 (Dehydroalanine+H2O=>Pyruvate+NH3) | C00001 H2O + C02218 Dehydroalanine -> C00014 NH3 + C00022 Pyruvate | cytoplasmic | 4.3.1.17 | CHA1A_KLULA_KLLA0C00440g or CHA1B_KLULA_KLLA0E01805g | -
R01352 C3 (2-Acylglycerol+H2O=>Glycerol+Fattyacid) | C00001 H2O + C02112 2-Acylglycerol -> C00116 Glycerol + C00162_Fatty acid_CHO2R | cytoplasmic | 3.1.1.23 | YJU3_KLULA_KLLA0B06391g | -
R00085 C3 (ATP+2H2O=>AMP+2Orthophosphate) | 2 C00001 H2O + C00002 ATP -> C00020 AMP + 2 C00009 Orthophosphate | cytoplasmic | 3.6.1.5 | YND1_KLULA_KLLA0D13662g | -
R01309 C3 (Phosphatidylcholine+2H2O+H+=>sn-glycero-3-Phosphocholine+2Fattyacid) | 2 C00001 H2O + C00157 Phosphatidylcholine + C00080 H+ -> 2 C00162_Fatty acid_CHO2R + C00670 sn-glycero-3-Phosphocholine | cytoplasmic | 3.1.1.5 | NTE1_KLLA0B05225g or PLB_KLLA0C05940g or SPO1_KLULA_KLLA0F12232g | -
R00188 C3 (Adenosine3',5'-bisphosphate+H2O=>AMP+Orthophosphate) | C00001 H2O + C00054_Adenosine 3',5'-bisphosphate_C10H15N5O10P2 -> C00009 Orthophosphate + C00020 AMP | cytoplasmic | 3.1.3.7 | HAL2_KLULA_KLLA0F24728g | -
R00849 C4 (sn-Glycerol3-phosphate+Quinone<=>Glyceronephosphate+Hydroquinone) | C00093_sn-Glycerol 3-phosphate_C3H9O6P + C15602_Quinone <-> C00111_Glycerone phosphate_C3H7O6P + C15603_Hydroquinone | mitochondrial | 1.1.5.3 | GUT2_KLULA_KLLA0A00418g | -
R07358 C4 (NADH+H++Quinone<=>NAD++Hydroquinone) | C00004 NADH + C15602_Quinone + C00080 H+ <-> C15603_Hydroquinone + C00003 NAD+ | mitochondrial | 1.6.5.2 | NDE1_KLLA0E21891g or NDE2_KLLA0A08316g | -
R00094 C4 (2Glutathione+NAD+<=>Glutathionedisulfide+NADH+H+) | 2 C00051 Glutathione + C00003 NAD+ <-> C00127_Glutathione disulfide_C20H32N6O12S2 + C00004 NADH + C00080 H+ | mitochondrial | 1.8.1.7 | GLR1_KLLA0E24069g | -
R02163 C4 (Ubiquinone+NADH+H+=>Ubiquinol+NAD+) | C00399 Ubiquinone C14H18O4(C5H8)n + C00004 NADH + C00080 H+ -> C00003 NAD+ + C00390 Ubiquinol C14H20O4(C5H8)n | mitochondrial | 1.6.5.9 | NDI1_KLLA0C06336g | -
R00209 C4 (Pyruvate+CoA+NAD+=>Acetyl-CoA+CO2+NADH+H+) | C00022 Pyruvate + C00010 CoA + C00003 NAD+ -> C00011 CO2 + C00004 NADH + C00080 H+ + C00024 Acetyl-CoA | mitochondrial | 1.2.4.1 | PDA1_KLLA0F12001g or PDB1_KLULA_KLLA0F09603g | -
R00105 C4 (ATP+NADH=>ADP+NADPH) | C00004 NADH + C00002 ATP -> C00005 NADPH + C00008 ADP | mitochondrial | 2.7.1.86 | POS5_KLULA_KLLA0E19097g | -
R07140 C4 (S-(Hydroxymethyl)glutathione+NADP+<=>S-Formylglutathione+NADPH+H+) | C00006 NADP+ + C14180 S-(Hydroxymethyl)glutathione <-> C00005 NADPH + C00080 H+ + C01031 S-Formylglutathione | mitochondrial | 1.1.1.284 | SFA1A_KLULA_KLLA0D12342g or SFA1B_KLULA_KLLA0D19929g | -
R07359 C4 (NADPH+H++Quinone<=>NADP++Hydroquinone) | C15602_Quinone + C00005 NADPH + C00080 H+ <-> C15603_Hydroquinone + C00006 NADP+ | mitochondrial | 1.6.5.2 | NDE1_KLLA0E21891g or NDE2_KLLA0A08316g | -
R01488 C4 (Aromaticprimaryalcohol+NADP+<=>Aromaticaldehyde+NADPH+H+) | C03485_Aromatic primary alcohol_C7H8O + C00006 NADP+ <-> C00193_Aromatic aldehyde_C7H6O + C00005 NADPH + C00080 H+ | mitochondrial | 1.1.1.91 | YP088_KLULA_KLLA0F19360g | -
R07641 C4 (2ATP+HCO3-+NH3+H+<=>2ADP+Orthophosphate+Carbamoylphosphate) | C00014 NH3 + 2 C00002 ATP + C00288 HCO3- + C00080 H+ <-> 2 C00008 ADP + C00009 Orthophosphate + C00169_Carbamoyl phosphate_CH4NO5P | mitochondrial | 6.3.5.5 | CPA1_KLLA0F24882g or CPA2_KLULA_KLLA0F03190g or URA2_KLULA_KLLA0E15357g | -
R00017 C4 (Hydrogenperoxide+2Ferrocytochromec+2H+<=>2Ferricytochromec+2H2O) | C00027_Hydrogen peroxide_H2O2 + 2 C00126_Ferrocytochrome c_C42H44FeN8O8S2R4 + 2 C00080 H+ <-> 2 C00001 H2O + 2 C00125_Ferricytochrome c_C42H44FeN8O8S2R4 | mitochondrial | 1.11.1.5 | CCP1_KLLA0B07557g | -
R08698 C4 (Dehydroalanine+H2O=>Pyruvate+NH3) | C00001 H2O + C02218 Dehydroalanine -> C00014 NH3 + C00022 Pyruvate | mitochondrial | 4.3.1.17 | CHA1A_KLULA_KLLA0C00440g or CHA1B_KLULA_KLLA0E01805g | -
R01699 C4 (Pyruvate+EnzymeN6-(lipoyl)lysine=>[Dihydrolipoyllysine-residueacetyltransferase]S-acetyldihydrolipoyllysine+CO2) | C00022 Pyruvate + C15972_Enzyme N6-(lipoyl)lysine_C8H14NOS2R -> C16255_[Dihydrolipoyllysine-residue acetyltransferase] S-acetyldihydrolipoyllysine_C10H18NO2S2R + C00011 CO2 | mitochondrial | 1.2.4.1 | PDA1_KLLA0F12001g or PDB1_KLULA_KLLA0F09603g | -
R01487 C4 (Aromaticprimaryalcohol+NAD+<=>Aromaticaldehyde+NADH+H+) | C00003 NAD+ + C03485_Aromatic primary alcohol_C7H8O <-> C00193_Aromatic aldehyde_C7H6O + C00004 NADH + C00080 H+ | mitochondrial | 1.1.1.90 | YP088_KLULA_KLLA0F19360g | -
R02396 C4 (Acetyl-CoA+Carnitine=>CoA+O-Acetylcarnitine) | C00024 Acetyl-CoA + C00487 Carnitine -> C00010 CoA + C02571 O-Acetylcarnitine | mitochondrial | 2.3.1.7 | CAT2_KLULA_KLLA0A02123g or YAT1_KLULA_KLLA0C04169g or YAT2_KLULA_KLLA0D10637g | -
R08657 C4 (sn-Glycerol3-phosphate+Ubiquinone=>Glyceronephosphate+Ubiquinol) | C00093_sn-Glycerol 3-phosphate_C3H9O6P + C00399 Ubiquinone C14H18O4(C5H8)n -> C00111_Glycerone phosphate_C3H7O6P + C00390 Ubiquinol C14H20O4(C5H8)n | mitochondrial | 1.1.5.3 | GUT2_KLULA_KLLA0A00418g | -
R02617 C8 (2,3-Dehydroacyl-CoA+sn-Glycerol3-phosphate=>CoA+1-Acyl-sn-glycerol3-phosphate) | C00093_sn-Glycerol 3-phosphate_C3H9O6P + C00605 2,3-Dehydroacyl-CoA -> C00010 CoA + C00681_1-Acyl-sn-glycerol 3-phosphate_C4H8O7PR | endoplasmic_reticulum | 2.3.1.15 | GPT2_KLULA_KLLA0F16104g or SCT1_KLULA_KLLA0B10538g | -
R02760 C8 (2,3-Dehydroacyl-CoA+1-Acyl-sn-glycerol3-phosphate=>CoA+Phosphatidate) | C00605 2,3-Dehydroacyl-CoA + C00681_1-Acyl-sn-glycerol 3-phosphate_C4H8O7PR -> C00010 CoA + C00416 Phosphatidate | endoplasmic_reticulum | 2.3.1.51 | ALE1_KLULA_KLLA0F20163g or SLC1_KLULA_KLLA0E01233g | -
R02396 C3 (Acetyl-CoA+Carnitine=>CoA+O-Acetylcarnitine) | C00024 Acetyl-CoA + C00487 Carnitine -> C00010 CoA + C02571 O-Acetylcarnitine | cytoplasmic | 2.3.1.7 | CAT2_KLULA_KLLA0A02123g or YAT1_KLULA_KLLA0C04169g or YAT2_KLULA_KLLA0D10637g | -
R00925 C3 (ATP+Propanoate+CoA=>AMP+Diphosphate+Propanoyl-CoA) | C00163 Propanoate + C00010 CoA + C00002 ATP -> C00013 Diphosphate + C00020 AMP + C00100 Propanoyl-CoA | cytoplasmic | 6.2.1.1, 6.2.1.17 | ACS1_KLLA0A03333g or ACS2_KLLA0D17336g | -
R06223 C3 (2trans,trans-Farnesyldiphosphate+NADPH+H+<=>Squalene+2Diphosphate+NADP+) | C00005 NADPH + 2 C00448_trans,trans-Farnesyl diphosphate_C15H28O7P2 + C00080 H+ <-> C00751 Squalene + 2 C00013 Diphosphate + C00006 NADP+ | cytoplasmic | 2.5.1.21 | ERG9_KLULA_KLLA0D08866g | -
R07140 C3 (S-(Hydroxymethyl)glutathione+NADP+<=>S-Formylglutathione+NADPH+H+) | C00006 NADP+ + C14180 S-(Hydroxymethyl)glutathione <-> C00005 NADPH + C00080 H+ + C01031 S-Formylglutathione | cytoplasmic | 1.1.1.284 | SFA1A_KLULA_KLLA0D12342g or SFA1B_KLULA_KLLA0D19929g | -
R09477 C3 (Xylitol+NAD+<=>D-Xylose+NADH+H+) | C00003 NAD+ + C00379 Xylitol <-> C00181 D-Xylose + C00004 NADH + C00080 H+ | cytoplasmic | 1.1.1.307 | XYL1_KLLA0E21627g | -
R04805 C3 (3alpha,7alpha,26-Trihydroxy-5beta-cholestane+NAD+<=>3alpha,7alpha-Dihydroxy-5beta-cholestan-26-al+NADH+H+) | C05444 3alpha,7alpha,26-Trihydroxy-5beta-cholestane + C00003 NAD+ <-> C00004 NADH + C00080 H+ + C05445 3alpha,7alpha-Dihydroxy-5beta-cholestan-26-al | cytoplasmic | 1.1.1.1 | ADH1_KLLA0F21010g or ADH2_KLLA0F18260g or ADH3_KLLA0B09064g or ADH4_KLLA0F13530g or ADH4_KLULA_KLLA0C19382g or ADH_KLULA_KLLA0B00451g or SFA1A_KLULA_KLLA0D12342g or SFA1B_KLULA_KLLA0D19929g | -
R02163 C3 (Ubiquinone+NADH+H+=>Ubiquinol+NAD+) | C00399 Ubiquinone C14H18O4(C5H8)n [mitochondrial] + C00004 NADH [cytoplasmic] + C00080 H+ [cytoplasmic] -> C00003 NAD+ [cytoplasmic] + C00390 Ubiquinol C14H20O4(C5H8)n [mitochondrial] | several | 1.6.5.3, 1.6.5.8, 1.6.5.9 | NDI1_KLLA0C06336g | -
R00092 C3 (NAD++2Fe2++H+<=>NADH+2Fe3+) | 2 C14818 Fe2+ + C00003 NAD+ + C00080 H+ <-> 2 C14819 Fe3+ + C00004 NADH | cytoplasmic | 1.16.1.7 | FRE1_KLULA_KLLA0F04950g or FRE2_KLULA_FRE1_KLLA0E14477g or FRE2_KLULA_FRE6_KLLA0E05897g or FRE3_KLULA_FRE6_KLLA0F00616g or FRE5_KLULA_FRE6_KLLA0C04906g or FRE8_KLULA_KLLA0E16193g | -
R05724 C3 (2Nitricoxide+2Oxygen+NADH+H+=>2Nitrate+NAD+) | C00004 NADH + 2 C00533_Nitric oxide_NO + C00080 H+ + 2 C00007 Oxygen -> 2 C00244 Nitrate + C00003 NAD+ | cytoplasmic | 1.14.12.17 | YHB1_KLULA_KLLA0B14476g | -
R07477 C3 (Spermidine+NAD+<=>Dehydrospermidine+NADH+H+) | C00315 Spermidine + C00003 NAD+ <-> C00004 NADH + C00080 H+ + C15853 Dehydrospermidine | cytoplasmic | 2.5.1.46 | DYS1_KLLA0E12695g | -
R07478 C3 (N-(4-Aminobutylidene)-[eIF5A-precursor]-lysine+NADH+H+<=>[eIF5A-precursor]-deoxyhypusine+NAD+) | C00004 NADH + C15854 N-(4-Aminobutylidene)-[eIF5A-precursor]-lysine + C00080 H+ <-> C07282 [eIF5A-precursor]-deoxyhypusine + C00003 NAD+ | cytoplasmic | 2.5.1.46 | DYS1_KLLA0E12695g | -
R01689 C3 (Butanoicacid+NAD+<=>2-Butenoate+NADH+H+) | C00246_Butanoic acid_C4H8O2 + C00003 NAD+ <-> C01771 2-Butenoate + C00004 NADH + C00080 H+ | cytoplasmic | 1.3.1.31 | KYE1_KLLA0A09075g | -
R01574 C3 (D-Arabinose+NAD+<=>D-Arabinono-1,4-lactone+NADH+H+) | C00003 NAD+ + C00216 D-Arabinose <-> C00652 D-Arabinono-1,4-lactone + C00004 NADH + C00080 H+ | cytoplasmic | 1.1.1.116, 1.1.1.117 | ARA1_KLULA_KLLA0F02728g or ARA2_KLULA_KLLA0F26851g | -
R00402 C3 (Fumarate+NADH+H+=>Succinate+NAD+) | C00004 NADH + C00122 Fumarate + C00080 H+ -> C00003 NAD+ + C00042 Succinate | cytoplasmic | 1.3.1.6 | FRDS_KLULA_KLLA0F16753g | -
R05725 C3 (2Nitricoxide+2Oxygen+NADPH+H+=>2Nitrate+NADP+) | C00005 NADPH + 2 C00533_Nitric oxide_NO + C00080 H+ + 2 C00007 Oxygen -> 2 C00244 Nitrate + C00006 NADP+ | cytoplasmic | 1.14.12.17 | YHB1_KLULA_KLLA0B14476g | -
R01779 C3 ((3R)-3-Hydroxyacyl-CoA+NADP+<=>3-Oxoacyl-CoA+NADPH+H+) | C01086 (3R)-3-Hydroxyacyl-CoA + C00006 NADP+ <-> C00005 NADPH + C00080 H+ + C00264 3-Oxoacyl-CoA | cytoplasmic | 1.1.1.330, 1.1.1.36 | IFA38_KLLA0B09812g | -
R01575 C3 (D-Arabinose+NADP+<=>D-Arabinono-1,4-lactone+NADPH+H+) | C00216 D-Arabinose + C00006 NADP+ <-> C00652 D-Arabinono-1,4-lactone + C00005 NADPH + C00080 H+ | cytoplasmic | 1.1.1.117 | ARA1_KLULA_KLLA0F02728g | -
R03950 C3 (2S-Adenosyl-L-methionine+UroporphyrinIII+4H+=>2S-Adenosyl-L-homocysteine+Sirohydrochlorin) | C02469_Uroporphyrin III_C40H38N4O16 + 2 C00019 S-Adenosyl-L-methionine + 4 C00080 H+ -> C05778 Sirohydrochlorin + 2 C00021 S-Adenosyl-L-homocysteine | cytoplasmic | 2.1.1.107 | MET1_KLULA_KLLA0F16170g | -
R08468 C3 (S-Adenosyl-L-methionine+Peptide2-[3-carboxy-3-(methylammonio)propyl]-L-histidine<=>S-Adenosyl-L-homocysteine+Peptide2-[3-carboxy-3-(dimethylammonio)propyl]-L-histidine) | C04692_Peptide 2-[3-carboxy-3-(methylammonio)propyl]-L-histidine_C12H17N5O4R2 + C00019 S-Adenosyl-L-methionine <-> C16720_Peptide 2-[3-carboxy-3-(dimethylammonio)propyl]-L-histidine_C13H19N5O4R2 + C00021 S-Adenosyl-L-homocysteine | cytoplasmic | 2.1.1.98 | DPH5_KLLA0F22836g | -
R04481 C3 (S-Adenosyl-L-methionine+Peptide2-(3-carboxy-3-aminopropyl)-L-histidine<=>S-Adenosyl-L-homocysteine+Peptide2-[3-carboxy-3-(methylammonio)propyl]-L-histidine) | C04441_Peptide 2-(3-carboxy-3-aminopropyl)-L-histidine_C11H15N5O4R2 + C00019 S-Adenosyl-L-methionine <-> C04692_Peptide 2-[3-carboxy-3-(methylammonio)propyl]-L-histidine_C12H17N5O4R2 + C00021 S-Adenosyl-L-homocysteine | cytoplasmic | 2.1.1.98 | DPH5_KLLA0F22836g | -
R07479 C3 (Dehydrospermidine+[eIF5A-precursor]-lysine<=>N-(4-Aminobutylidene)-[eIF5A-precursor]-lysine+1,3-Diaminopropane) | C15853 Dehydrospermidine + C07281 [eIF5A-precursor]-lysine <-> C15854 N-(4-Aminobutylidene)-[eIF5A-precursor]-lysine + C00986 1,3-Diaminopropane | cytoplasmic | 2.5.1.46 | DYS1_KLLA0E12695g | -
R04216 C3 (Dolichyldiphosphooligosaccharide+Proteinasparagine<=>Dolichyldiphosphate+GlycoproteinwiththeoligosaccharidechainattachedbyN-glycosyllinkagetoproteinL-asparagine) | C04213_Dolichyl diphosphooligosaccharide_C36H63N2O17P2R(C5H8)n + C03021_Protein asparagine_C5H7N3O3R2 <-> C11572_Glycoprotein with the oligosaccharide chain attached by N-glycosyl linkage to protein L-asparagine_C21H32N5O13R3 + C00621_Dolichyl diphosphate_C20H38O7P2(C5H8)n | cytoplasmic | 2.4.99.18 | OST1_KLULA_KLLA0F12980g or OST2_KLULA_KLLA0C13365g or OST3_KLULA_KLLA0C13904g or OST4_KLULA_KLLA0D19129g or OST6_KLULA_KLLA0B01199g or STT3_KLULA_KLLA0C11627g or WBP1_KLULA_KLLA0D13882g | -
R05329 C3 ([eIF5A-precursor]-lysine+Spermidine=>[eIF5A-precursor]-deoxyhypusine+1,3-Diaminopropane) | C00315 Spermidine + C07281 [eIF5A-precursor]-lysine -> C07282 [eIF5A-precursor]-deoxyhypusine + C00986 1,3-Diaminopropane | cytoplasmic | 2.5.1.46 | DYS1_KLLA0E12695g | -
R00651 C3 (O-Acetyl-L-homoserine+Methanethiol=>L-Methionine+Acetate) | C01077 O-Acetyl-L-homoserine + C00409 Methanethiol -> C00073 L-Methionine + C00033 Acetate | cytoplasmic | 2.5.1.49 | MET17_KLLA0D04037g | -
R01376 C3 (L-Tryptophan+Phenylpyruvate<=>Indolepyruvate+L-Phenylalanine) | C00166 Phenylpyruvate + C00078 L-Tryptophan <-> C00331 Indolepyruvate + C00079 L-Phenylalanine | cytoplasmic | 2.6.1.28 | ARO9_KLULA_KLLA0D11110g | -
R09510 C3 (ProteinN6,N6-dimethyl-L-lysine+2-Oxoglutarate+Oxygen=>ProteinN6-methyl-L-lysine+Succinate+Formaldehyde+CO2) | C05545_Protein N6,N6-dimethyl-L-lysine_C9H17N3O2R2 + C00026 2-Oxoglutarate + C00007 Oxygen -> C00067 Formaldehyde + C00011 CO2 + C05544_Protein N6-methyl-L-lysine_C8H15N3O2R2 + C00042 Succinate | cytoplasmic | 1.14.11.27 | JHD1_KLLA0F27643g | -
R09511 C3 (ProteinN6-methyl-L-lysine+2-Oxoglutarate+Oxygen=>Proteinlysine+Succinate+Formaldehyde+CO2) | C00026 2-Oxoglutarate + C05544_Protein N6-methyl-L-lysine_C8H15N3O2R2 + C00007 Oxygen -> C00067 Formaldehyde + C00011 CO2 + C00042 Succinate + C02188_Protein lysine_C7H13N3O2R2 | cytoplasmic | 1.14.11.27 | JHD1_KLLA0F27643g | -
R10056 C3 (ProteinN6,N6-dimethyl-L-lysine+22-Oxoglutarate+2Oxygen=>Proteinlysine+2Succinate+2Formaldehyde+2CO2) | C05545_Protein N6,N6-dimethyl-L-lysine_C9H17N3O2R2 + 2 C00026 2-Oxoglutarate + 2 C00007 Oxygen -> 2 C00067 Formaldehyde + 2 C00011 CO2 + 2 C00042 Succinate + C02188_Protein lysine_C7H13N3O2R2 | cytoplasmic | 1.14.11.27 | JHD1_KLLA0F27643g | -
R01493 C8 (N-Acylsphingosine+H2O=>Carboxylate+Sphingosine) | C00001 H2O + C00195 N-Acylsphingosine -> C00319 Sphingosine + C00060 Carboxylate | endoplasmic_reticulum | 3.5.1.23 | YDC1_KLULA_KLLA0E23981g | -
R02321 C3 (Nucleosidetriphosphate+Deoxycytidine=>NDP+dCMP) | C00201_Nucleoside triphosphate_C5H12O13P3R + C00881 Deoxycytidine -> C00454 NDP + C00239 dCMP | cytoplasmic | 2.7.1.74 | URK1_KLULA_KLLA0F06182g | -
R03838 C8 (2,3-Dehydroacyl-CoA+2-Acylglycerol=>CoA+1,2-Diacyl-sn-glycerol) | C00605 2,3-Dehydroacyl-CoA + C02112 2-Acylglycerol -> C00641 1,2-Diacyl-sn-glycerol + C00010 CoA | endoplasmic_reticulum | 2.3.1.22 | DGA1_KLULA_KLLA0F11165g | -
R02688 C8 (1,2-Diacyl-sn-glycerol+H2O=>2-Acylglycerol+Fattyacid) | C00001 H2O + C00641 1,2-Diacyl-sn-glycerol -> C00162_Fatty acid_CHO2R + C02112 2-Acylglycerol | endoplasmic_reticulum | 3.1.1.3 | ATG15_KLLA0C08679g or LIP2_KLULA_KLLA0D11308g or TGL2_KLULA_KLLA0C02739g or TGL3_KLULA_KLLA0A10175g or TGL4_KLULA_KLLA0A07557g or YB54_KLULA_KLLA0E23035g or YJ77_KLULA_KLLA0D10934g | -
R01368 C8 (Acyl-CoA+2-Acylglycerol=>CoA+Diacylglycerol) | C02112 2-Acylglycerol + C00040 Acyl-CoA -> C00165 Diacylglycerol + C00010 CoA | endoplasmic_reticulum | 2.3.1.22 | DGA1_KLULA_KLLA0F11165g | -